# COL4A4
Organism: Homo sapiens
Identifier: P53420
Protein name: Collagen alpha-4(IV) chain

Regulation collected from pathway and interaction resources:
1. PXDN (Peroxidasin homolog) activates COL4A4 [SIGNOR; PMID 29305973]
2. AR (Androgen receptor) regulates transcription of COL4A4 [HTRIdb; PMID 20610535]
3. LMX1B (LIM homeobox transcription factor 1-beta) induces transcription of COL4A4 [GEREDB, TRRUST, DoRothEA confidence D; PMID 11175791]
4. hsa-miR-150 targets the mRNA of COL4A4 [miRTarBase; PMID 23604143]
5. Binding partners, no direction known: FBLN2 [HPRD, SPIKE; PMID 7500359, 16713569]; MATN2 [HPRD, SPIKE; PMID 12180907, 16713569]

Intercellular roles and location: cell surface ligand, ecm, extracellular, intracellular, secreted, transmembrane